RHEA:54356: branched-chain-2-oxoacid decarboxylase

Enzyme classification: EC 4.1.1.72, branched-chain-2-oxoacid decarboxylase
Equation: 3-methyl-2-oxobutanoate + H(+) = 2-methylpropanal + CO2
Left side:
- 3-methyl-2-oxobutanoate: CHEBI:11851; formula C5H7O3, charge -1; SMILES CC(C)C(=O)C(=O)[O-]
- H(+) [hydron]: CHEBI:15378; formula H, charge 1; SMILES [H+]
Right side:
- 2-methylpropanal [isobutyraldehyde]: CHEBI:48943; formula C4H8O, charge 0; SMILES CC(C)C=O
- CO2 [carbon dioxide]: CHEBI:16526; formula CO2, charge 0; SMILES O=C=O
Reaction SMILES (left to right): CC(C)C(=O)C(=O)[O-].[H+]>>[H]C(=O)C(C)C.O=C=O
Status: approved, chemically balanced.
Gene Ontology function: GO:0004737 pyruvate decarboxylase activity
Cross-references: MetaCyc RXN-7643
Specific form of: a 2-oxocarboxylate + H(+) = an aldehyde + CO2 (RHEA:11628)

Enzymes curated in Swiss-Prot (3 proteins, 1 organisms):
- Saccharomyces cerevisiae (strain ATCC 204508 / S288c) (Baker's yeast): PDC1, Pyruvate decarboxylase isozyme 1 (P06169; experimental; PMID:9748245); PDC5, Pyruvate decarboxylase isozyme 2 (P16467; experimental; PMID:9748245); PDC6, Pyruvate decarboxylase isozyme 3 (P26263; experimental; PMID:9748245)

Literature: PMID:9748245
